PI3K/AKT signaling pathway in Tregs
The Role of the PI3K Signaling Pathway in CD4+ T Cell Differentiation and Function. Jonathan M. Han, et al. Front Immunol. 2012;3:245. PMC3417165, F1

The role of PI3K/AKT signaling pathway in Tregs. Arrow indicates activating phosphorylation; line with a perpendicular line at the end indicates inhibitory phosphorylation; line with a circle at the end indicates dephosphorylation; dashed line indicates resulting outcome of signaling. Green represents components of the PI3K/AKT pathway which have been shown to be beneficial for Treg function and/or development. On the contrary, red indicates molecules with activity thought to be inhibitory for Treg function and/or development.

Text mining of the figure suggests these Homo sapiens genes: PTEN, PDK1, TSC2, TSC1, RHEB, FOXP3
